KRT31 (Homo sapiens): relations recorded in Comparative Toxicogenomics Database
Gene-to-gene relations here were derived automatically, often by joining two papers through a shared chemical. They need not mean that one gene acts on the other.

KRT31 has its expression controlled by INS [PMID 28628672].
KRT31 is affected by 2,3,7,8-tetrachlorodibenzodioxine [PMID 23152189]; 3-isobutyl-1-methyl-7H-xanthine [PMID 28628672]; CGP 52608 [PMID 28238834]; Lactic Acid [PMID 30851411]; atrazine [PMID 22378314]; benzo[a]pyrene [PMID 27901495]; beta-naphthoflavone [PMID 32151702]; bis(2-ethylhexyl) phthalate [PMID 31163220]; bisphenol A [PMID 28628672, 31629898]; bisphenol F [PMID 28628672]; carmustine [PMID 15980968]; dexamethasone [PMID 28628672]; indometacin [PMID 28628672]; leflunomide [PMID 28988120]; phenol red [PMID 31629898]; rotenone [PMID 29955902].
KRT31 is in a complex with RORA.